USPL1: pathway-derived functional interactions
Reactome functional interaction network. Organism: Homo sapiens.

- USPL1 is acted on by [expression control] HSF1, MYC.